# Iodoquinol
KEGG compound C07636

[Properties]
  Formula: C9H5I2NO
  Exact mass: 396.8461
  Mol weight: 396.95

[Comment]
  Same as: D00581

[Cross-references]
  CAS: 83-73-8
  PubChem: 9838
  ChEBI: 5950
  J-GLOBAL: J4.643D
